Curated chemical-gene interactions, Comparative Toxicogenomics Database
Organism: Rutilus rutilus

The compound results in increased activity of protein:
- ESR1 (PMID 22000336)

Compound: Estriol (MeSH D004964)
